MNXR114772: tert-amyl alcohol,NADPH:oxygen oxidoreductase (1,2-dehydrogenating)

Reaction: 3-hydroxy-3-methylbut-1-ene + NADP(+) + 2 H2O = H(+) + 2-methylbutan-2-ol + O2 + NADPH
Mass and charge balanced.
Compounds:
- 3-hydroxy-3-methylbut-1-ene (MNXM19337; chebi:132752), C5H10O, charge 0, SMILES C=CC(C)(C)O
- NADP(+) (MNXM5; chebi:58349), C21H25N7O17P3, charge -3, SMILES NC(=O)C1=CC=C[N+]([C@@H]2O[C@H](COP(=O)([O-])OP(=O)([O-])OC[C@H]3O[C@@H](N4C=NC5=C4N=CN=C5N)[C@H](OP(=O)([O-])[O-])[C@@H]3O)[C@@H](O)[C@H]2O)=C1
- H2O (WATER; mnx:WATER), H2O, charge 0, SMILES [H]O[H]
- H(+) (MNXM1; mnx:PROTON), H, charge 1, SMILES [H+]
- 2-methylbutan-2-ol (MNXM42002; chebi:132750), C5H12O, charge 0, SMILES CCC(C)(C)O
- O2 (MNXM735438; chebi:15379), O2, charge 0, SMILES O=O
- NADPH (MNXM738702; chebi:57783), C21H26N7O17P3, charge -4, SMILES NC(=O)C1=CN([C@@H]2O[C@H](COP(=O)([O-])OP(=O)([O-])OC[C@H]3O[C@@H](N4C=NC5=C4N=CN=C5N)[C@H](OP(=O)([O-])[O-])[C@@H]3O)[C@@H](O)[C@H]2O)C=CC1
EC numbers: 1.14.19.48 (tert-amyl alcohol desaturase)

The same reaction in each source database:
- KEGG R11477 (tert-amyl alcohol,NADPH:oxygen oxidoreductase (1,2-dehydrogenating)): tert-Amyl alcohol + NADPH + H+ + Oxygen <=> Isoprenyl alcohol + NADP+ + 2 H2O
- MetaCyc RXN-17619: tert-amyl alcohol + dioxygen + NADPH + H+ => isoprenyl alcohol + NADP+ + 2 H2O
- Rhea 50368: 2-methylbutan-2-ol + NADPH + O2 + H(+) = 3-hydroxy-3-methylbut-1-ene + NADP(+) + 2 H2O
- ModelSEED rxn41085: NADPH + O2 + H+ + 2-methyl-2-butanol = 2 H2O + NADP + methylbutenol
